Ipmk (MGI:MGI:1916968)
GO-CAM causal activity model. Organism: Mus musculus.

Annotated activities:
- Ipmk has inositol-1,4,5,6-tetrakisphosphate 3-kinase activity; occurs in epiblast cell; occurs in inner cell mass [mutant phenotype: PMID 15939867]
- Ipmk has inositol-1,4,5-trisphosphate 3-kinase activity; occurs in epiblast cell; occurs in inner cell mass [mutant phenotype: PMID 15939867]
- Ipmk acts causally upstream of or within neural tube formation (results in formation of anatomical entity neural tube) [mutant phenotype: PMID 15939867]
- Ipmk acts causally upstream of or within inositol phosphate biosynthetic process (occurs in epiblast cell; occurs in inner cell mass) [mutant phenotype: PMID 15939867]